Ligand: RHC80267
Type: synthetic organic

Targets:
- diacylglycerol lipase α [DAGLA] (inhibitor, inhibition, selective; pIC50 4.2; human; PMID 22738638)
- diacylglycerol lipase β [DAGLB] (inhibitor, inhibition, selective; human)